RHEA:28574: sulfate(in) + H(+)(in) = sulfate(out) + H(+)(out)

Left side:
- sulfate (inside): CHEBI:16189; formula O4S, charge -2; SMILES O=S(=O)([O-])[O-]
- H(+) [hydron] (inside): CHEBI:15378; formula H, charge 1; SMILES [H+]
Right side:
- sulfate (outside): CHEBI:16189; formula O4S, charge -2; SMILES O=S(=O)([O-])[O-]
- H(+) [hydron] (outside): CHEBI:15378; formula H, charge 1; SMILES [H+]
Reaction SMILES (left to right): O=S(=O)([O-])[O-].[H+]>>O=S(=O)([O-])[O-].[H+]
Status: approved, transport across a membrane, chemically balanced.
Gene Ontology function: GO:0008512 sulfate:proton symporter activity
Cross-references: Reactome R-HSA-9941470.1
Comment: EcoCyc TRANS-RXN-151 transport reaction

Enzymes curated in Swiss-Prot (4 proteins, 4 organisms):
- Cavia porcellus (Guinea pig): Slc26a11, Sodium-independent sulfate anion transporter (G3C7W6; experimental; PMID:21593449)
- Bos taurus (Bovine): SLC26A11, Sodium-independent sulfate anion transporter (Q58DD2; by similarity)
- Homo sapiens (Human): SLC26A11, Sodium-independent sulfate anion transporter (Q86WA9; by similarity)
- Mus musculus (Mouse): Slc26a11, Sodium-independent sulfate anion transporter (Q80ZD3; by similarity)
